Regulon: ScrR regulon
Species: Streptococcus pneumoniae TIGR4
Database: RegPrecise 3
Biological process: Sucrose utilization
Effector: Sucrose-6-phosphate
Regulator family: LacI
Regulator locus tag: SP_1725
Regulog: ScrR - Streptococcaceae
Regulator type: Transcription factor
Regulation mode: repressor
Size: 4 genes in 2 operons
Method: comparative genomics reconstruction; positions are relative to the first gene's start codon

Regulated operons:
- scrB-scrR. Site: TATGTCAAGCGTTTTGCAGA at -286 (score 6.2). Genes: scrB (SP_1724): Sucrose-6-phosphate hydrolase (EC 3.2.1.26); scrR (SP_1725): Sucrose utilization regulator ScrR, LacI family.
- scrA-scrK. Site: TCTGCAAAACGCTTGACATA at -109 (score 6.2). Genes: scrA (SP_1722): Sucrose-specific PTS system, EIIABC component (EC 2.7.1.69); scrK (SP_1721): Fructokinase (EC 2.7.1.4).
